# Sstr3
Organism: Mus musculus
Protein name: Somatostatin receptor type 3

Ligands in cell-cell communication lists:
1. Cort (Cortistatin): listed by Baccin 2020, Cain 2020, CellChatDB v2, CellTalkDB, ConnectomeDB2025, LIANA mouse consensus, NeuronChatDB, NicheNet v1, OmniPath ligrecextra, Skelly 2018, Yuzwa 2016; SOMATOSTATIN signalling; secreted signaling; KEGG: mmu04080; Neuropeptide; inferred from the human pair; stimulation; secreted ligand; curators' verdict: not expressed; PMID 12145348, 9125122, 9650799, 10598788, 9205124, 15333679
2. Sst (Somatostatin): listed by Baccin 2020, Cain 2020, CellChatDB v2, CellTalkDB, ConnectomeDB2025, LIANA mouse consensus, NeuronChatDB, NicheNet v1, OmniPath ligrecextra, Skelly 2018, Yuzwa 2016; SOMATOSTATIN signalling; secreted signaling; KEGG: mmu04080; Neuropeptide; inferred from the human pair; stimulation; secreted ligand; curators' verdict: not expressed; PMID 10433861, 1337145, 7988476, 8097479, 9600011, 15333679, 11520208, 9650799, 10598788, 9784130, 8769372, 9724791
3. Agt (Angiotensinogen): listed by NicheNet v1; predicted
4. Anxa1 (Annexin A1): listed by NicheNet v1; predicted
5. Apln (Apelin): listed by NicheNet v1; predicted
6. App (Amyloid-beta precursor protein): listed by NicheNet v1; predicted
7. C3 (Complement C3): listed by NicheNet v1; predicted
8. Ccl19 (C-C motif chemokine 19): listed by NicheNet v1; predicted
9. Ccl20 (C-C motif chemokine 20): listed by NicheNet v1; predicted
10. Ccl21a (C-C motif chemokine 21a): listed by NicheNet v1; predicted
11. Ccl25 (C-C motif chemokine 25): listed by NicheNet v1; predicted
12. Ccl28 (C-C motif chemokine 28): listed by NicheNet v1; predicted
13. Ccl5 (C-C motif chemokine 5): listed by NicheNet v1; predicted
14. Cxcl1 (Growth-regulated alpha protein): listed by NicheNet v1; predicted
15. Cxcl10 (C-X-C motif chemokine 10): listed by NicheNet v1; predicted
16. Cxcl11 (C-X-C motif chemokine 11): listed by NicheNet v1; predicted
17. Cxcl12 (Stromal cell-derived factor 1): listed by NicheNet v1; predicted
18. Cxcl13 (C-X-C motif chemokine 13): listed by NicheNet v1; predicted
19. Cxcl16 (C-X-C motif chemokine 16): listed by NicheNet v1; predicted
20. Cxcl2 (C-X-C motif chemokine 2): listed by NicheNet v1; predicted
21. Cxcl5 (C-X-C motif chemokine 5): listed by NicheNet v1; predicted
22. Cxcl9 (C-X-C motif chemokine 9): listed by NicheNet v1; predicted
23. Gal (Galanin peptides): listed by NicheNet v1; predicted
24. Gm13306: listed by NicheNet v1; predicted
25. Hc: listed by NicheNet v1; predicted
26. Hebp1 (Heme-binding protein 1): listed by NicheNet v1; predicted
27. Insl5 (Insulin-like peptide INSL5): listed by NicheNet v1; predicted
28. Kng1 (Kininogen-1): listed by NicheNet v1; predicted
29. Nms (Neuromedin-S): listed by NicheNet v1; predicted
30. Nmu (Neuromedin-U): listed by NicheNet v1; predicted
31. Npb (Neuropeptide B): listed by NicheNet v1; predicted
32. Npw: listed by NicheNet v1; predicted
33. Npy (Pro-neuropeptide Y): listed by NicheNet v1; predicted
34. Pdyn (Proenkephalin-B): listed by NicheNet v1; predicted
35. Penk (Proenkephalin-A): listed by NicheNet v1; predicted
36. Pf4 (Platelet factor 4): listed by NicheNet v1; predicted
37. Pmch (Pro-MCH): listed by NicheNet v1; predicted
38. Pnoc (Prepronociceptin): listed by NicheNet v1; predicted
39. Pomc (Pro-opiomelanocortin): listed by NicheNet v1; predicted
40. Ppbp: listed by NicheNet v1; predicted
41. Ppy (Pancreatic polypeptide prohormone): listed by NicheNet v1; predicted
42. Pyy (Peptide YY): listed by NicheNet v1; predicted
43. Rln3 (Relaxin-3): listed by NicheNet v1; predicted
44. Saa1 (Serum amyloid A-1 protein): listed by NicheNet v1; predicted